Reaction: NADH + a 2-enoyl-pimeloyl-[acp] + H(+) = pimeloyl-pantetheine-4-phosphorylserine residue + NAD(+)
Mass and charge balanced.
Compounds:
- NADH (MNXM10; chebi:57945), C21H27N7O14P2, charge -2, SMILES NC(=O)C1=CN([C@@H]2O[C@H](COP(=O)([O-])OP(=O)([O-])OC[C@H]3O[C@@H](N4C=NC5=C4N=CN=C5N)[C@H](O)[C@@H]3O)[C@@H](O)[C@H]2O)C=CC1
- a 2-enoyl-pimeloyl-[acp] (MNXM1134322; metacycM:Enoyl-Pimeloyl-ACPs), C21H32N3O11PS*2, charge -2, SMILES [*]N[C@@H](COP(=O)([O-])OCC(C)(C)[C@@H](O)C(=O)NCCC(=O)NCCSC(=O)/C=C/CCCC(=O)[O-])C([*])=O
- H(+) (MNXM1; mnx:PROTON), H, charge 1, SMILES [H+]
- pimeloyl-pantetheine-4-phosphorylserine residue (MNXM727685; chebi:78846), C21H34N3O11PS*2, charge -2, SMILES [*]N[C@@H](COP(=O)([O-])OCC(C)(C)[C@@H](O)C(=O)NCCC(=O)NCCSC(=O)CCCCCC(=O)[O-])C([*])=O
- NAD(+) (MNXM8; chebi:57540), C21H26N7O14P2, charge -1, SMILES NC(=O)C1=CC=C[N+]([C@@H]2O[C@H](COP(=O)([O-])OP(=O)([O-])OC[C@H]3O[C@@H](N4C=NC5=C4N=CN=C5N)[C@H](O)[C@@H]3O)[C@@H](O)[C@H]2O)=C1

The same reaction in each source database:
- MetaCyc: a pimeloyl-[acp] + NAD+ <= a 2-enoyl-pimeloyl-[acp] + NADH + H+

Names: enoyl-[acyl-carrier-protein] reductase (NADH)
EC numbers: 1.3.1.9 (enoyl-[acyl-carrier-protein] reductase (NADH))
Source identifiers: MetaCyc RXN-22024
MetaNetX MNXR193609
